triacylglycerol biosynthesis

Organism: Saccharomyces cerevisiae S288C
Source: YeastCyc 27.5

Steps:
1. an acyl-CoA + sn-glycerol 3-phosphate => a 2-lysophosphatidate + coenzyme A (EC 2.3.1.15; RXN-1381)
   enzyme: glycerol-3-phosphate 1-O-acyltransferase, encoded by SCT1 (YBL011W)
   enzyme: glycerol-3-phosphate-O-acyltransferase, encoded by GPT2 (YKR067W)
2. an acyl-CoA + a 2-lysophosphatidate => a phosphatidate + coenzyme A (EC 2.3.1.51; RXN-1623)
   enzyme: lysophosphatidic acid acyltransferase, encoded by LOA1 (YPR139C), ICT1 (YLR099C)
   enzyme: 1-acyl-sn-gylcerol-3-phosphate acyl transferase, encoded by SLC1 (YDL052C)
3. H2O + a phosphatidate => phosphate + a 1,2-diacyl-sn-glycerol (EC 3.1.3.4; PHOSPHATIDATE-PHOSPHATASE-RXN)
   enzyme: phosphatidate phosphatase, encoded by APP1 (YNL094W)
   enzyme: phosphatidate phosphatase, encoded by PAH1 (YMR165C); inhibited by a 1,2-diacyl-sn-glycerol, a triacyl-sn-glycerol, a CDP-diacylglycerol; Km a phosphatidate 50 µM; evidence: experimental, PMID 2542283
   enzyme: phosphatidate phosphatase, encoded by LPP1 (YDR503C); evidence: experimental, PMID 9603941
   enzyme: phosphatidate phosphatase, encoded by DPP1 (YDR284C); inhibited by Mg2+, Mn2+, Ca2+, a 1,2-diacyl-sn-glycerol 3-diphosphate (competitive); evidence: experimental, PMID 8567632
   follows step 4
4. CTP + a 1,2-diacyl-sn-glycerol => CDP + a phosphatidate + H+ (EC 2.7.1.174; RXN-12959)
   enzyme: diacylglycerol kinase (CTP), encoded by DGK1 (YOR311C); evidence: experimental, PMID 18458076
5. 2 1,2-diacyl-sn-glycerol <=> a triacyl-sn-glycerol + a 2-acylglycerol (EC 2.3.1; RXN-12383)
   no enzyme is linked to this step in the database
   follows step 3
6. a phosphatidylcholine + a 1,2-diacyl-sn-glycerol => a triacyl-sn-glycerol + a 2-lysophosphatidylcholine (EC 2.3.1.158; RXN-1641)
   enzyme: Lecithin cholesterol acyl transferase, encoded by LRO1 (YNR008W)
   enzyme: phospholipid: lyso-phosphatidylcholine acyltransferase, encoded by TAZ1 (YPR140W); evidence: experimental, PMID 15588229
   follows step 3
7. a 1,2-diacyl-sn-glycerol + an acyl-CoA => a triacyl-sn-glycerol + coenzyme A (EC 2.3.1.20; DIACYLGLYCEROL-O-ACYLTRANSFERASE-RXN)
   enzyme: acyl-CoA:diacylglycerol acyltransferase, encoded by DGA1 (YOR245C); activated by Mg2+, K+; evidence: experimental, PMID 11481333, 11741946, 11751830, 11751875, 20554061, 21321129
   follows step 3

Genes (13): SCT1, GPT2, LOA1, ICT1, SLC1, APP1, PAH1, LPP1, DPP1, DGK1, LRO1, TAZ1, DGA1

Identifier: TRIGLSYN-PWY
Synonyms: triglyceride biosynthesis; Kennedy pathway; TAG biosynthesis
Pathway class: Fatty Acid and Lipid Biosynthesis
Linked pathways: a triacyl-sn-glycerol -> triacylglycerol degradation
Evidence: experimental
References: PMID 22910056, 16135509, 2542283, 19150427

Summary:
Triacylglycerol (TAG) is the major lipid reserve in plants and animals. The assembly of TAG occurs in the endoplasmic reticulum (ER). Four consecutive reactions are catalyzed by ER membrane bound enzymes. The two intermediates, phosphatidate and 1,2-diacylglycerol, are also substrates for the synthesis of membrane lipids glycosylglycerides and phosphoglycerides. Thus, the last step in the pathway, catalyzed by diacylglycerol acyltransferase, is the only dedicated step in triacylglycerol synthesis.

The traditional Kennedy pathway does not include the reaction (EC 2.3.1.158, phospholipid:diacylglycerol acyltransferase, PDAT) where phospholipid is utilized as the acyl donor in TAG formation. The role of the PDAT route in TAG biosynthesis was clearly shown in yeast [PMID 10829075]. PDAT activity in plants was demonstrated in a few oil seed plants including caster bean [PMID 10829075]. The caster bean seeds have a high content of ricinoleat in the seed oil. Ricinoleat and other unusual fatty acids are modified from acyl groups linked to phospholipids, and transferred to TAG afterwards. PDAT was proposed playing an important role in the last step. However, the contribution of PDAT to TAG biosynthesis in other plants is not clear. Overexpressing or knockout of the Arabidopsis PDAT had no effect on TAG biosynthesis [PMID 15247387, 15907694]. 

The well-coordinated regulation of lipid homeostasis in Saccharomyces cerevisiae is exemplified by the cooperation of two enzymes operating through catabolic and anabolic steps of triacylglycerol (TAG) metabolism. The formation of diacylglycerol, a precursor for TAG and phospholipid biosynthesis, is catalyzed both by the triacylglycerol lipase TGL4 [PMID 16135509] and phosphatidate phosphatase PAH1 [PMID 2542283], the former catalyzing the degradation of TAG and the latter forming DAG by dephosphorylation of phosphatidate (PA). Both enzymes are controlled in their activity by Cdk1/Cdc28-dependent phosphorylation, with TGL4 being phosphorylated (activated) and PAH1 being phosphorylated (deactivated) at different times in the cell cycle [PMID 19150427]. The interaction of two enzymes involved in different metabolic events of TAG metabolism which are controlled by the same cyclin-dependent kinase ensures a steady and regulated flow of precursors for membrane phospholipid synthesis highlighting the importance of TAG homeostasis in the critical phase of cell growth in yeast [PMID 22910056]. 

A third route forming TAG may also exist. Diacylglycerol transacylase activity was detected in plant as well as in animal [PMID 8473321]. It catalyzes the formation of one molecule TAG and one molecule monoacylglycerol from two molecules of diacylglycerol. 

The constitution of different species of saturated and unsaturated fatty acids at the sn-1, sn-2, and sn-3 positions of the glycerol backbone varies among different plants, and is determined by substrate specificities of the three acyltransferases involved in this pathway. The composition of distinct fatty acids in TAG determines the quality and property of lipids of different plants, and also contributes to cold temperature sensitivity of different plants.
